Text mining of the figure suggests these Homo sapiens genes: IGF1R, FURIN, TSC2

Caption: Cellular proliferation, survival and EMT are controlled by the activation of ERK and PI3K/Akt pathways. LA prevents the phosphorylation of ERK, in particular by blocking the activation of c-Myc, which is a centrepiece of the several processes implicated in cancer development. Moreover, LA inhibits the activation of Akt, leading to the inhibition of mTOR effectors S6K1 and S6, which induce the translational process; thus, LA reduces cellular proliferation and growth processes. On the other hand, LA activates the AMPK protein that negatively regulates the Akt pathway, thereby reducing the translation of several proteins involved in the tumorigenesis process. Moreover, LA impedes the activation of ERK and PI3K/Akt pathways by the inhibition of some TKR expression, such as IGF-1R, which is an upstream activator of these pathways, reinforcing its inhibition. IGF-1R maturation is inhibited by LA by downregulating the furin expression, leading to a decrease of mature IGF-1R at the membrane level.
Paper: Lipoic acid decreases breast cancer cell proliferation by inhibiting IGF-1R via furin downregulation. Diana Farhat, et al. Br J Cancer. 2020 Mar 17;122(6):885-894. PMC7078196, F6
Pathway figure: Lipoic acid decreases breast cancer cell proliferation by inhibiting IGF-1R via furin downregulation
